# Transferred to 1.12.98.1
EC 1.12.99.1
Class: Oxidoreductases > Acting on hydrogen as donor > With unknown physiological acceptors

Comment
Transferred entry: coenzyme F420 hydrogenase. Now EC 1.12.98.1, coenzyme F420 hydrogenase

History
EC 1.12.99.1 created 1989, deleted 2002
